enabled by NSR1 Scer
Organism: Saccharomyces cerevisiae S288C
Type: Gene Ontology causal activity model
Gene products: NSR1

Activities:
1. G-quadruplex DNA binding, enabled by NSR1 [direct assay, mutant phenotype: PMID 33106247]
   part of: DNA recombination (part of chromosome organization) [PMID 33106247]